Pleckstrin and Sec7 domain containing
Organism: Homo sapiens
Source: HGNC, mainclass

Members (4):
- PSD, PSD2, PSD3, PSD4